Organism: Homo sapiens

Receptors in cell-cell communication lists:
- PDGFRA (Platelet-derived growth factor receptor alpha): listed by Kirouac 2010

Ligand: Platelet-derived growth factor alpha polypeptide (PDGFB)